ATPase CF(1) (ATPase CF(1) [mitochondrial matrix])
Signalling relations curated in SPIKE. Organism: Homo sapiens.
Generated from Reactome ATPase_CF_1___mitochondrial_matrix_1

- Complex with members: ATP5F1B, ATP5F1C, ATP5F1A, ATP5F1E, ATP5F1D
- Member of: ATPase complex (complex)